MNXR112582: R09145

Reaction: trichloroepoxyethane = formate
Not balanced or not checked.
Compounds:
- trichloroepoxyethane (MNXM3722; chebi:28888), C2HCl3O, charge 0, SMILES ClC1OC1(Cl)Cl
- formate (MNXM39; chebi:15740), CHO2, charge -1, SMILES [H]C(=O)[O-]

The same reaction in each source database:
- KEGG R09145: TCE epoxide <=> Formate
- ModelSEED rxn16007 (R09145): TCE epoxide = Formate
